An enzyme

Reaction:
* (R)-prunasin + H2O = D-glucose + mandelonitrile

Reactions in KEGG:
* Prunasin + H2O <=> Mandelonitrile + D-Glucose (R02558)

Substrates:
* (R)-prunasin; H2O

Products:
* D-glucose; mandelonitrile

Pathways:
* Cyanoamino acid metabolism (map00460)
* Metabolic pathways (map01100)
* Biosynthesis of secondary metabolites (map01110)

The enzyme described above: prunasin beta-glucosidase
EC 3.2.1.118
Class: Hydrolases > Glycosylases > Glycosidases, i.e. enzymes that hydrolyse O- and S-glycosyl compounds
Systematic name: prunasin beta-D-glucohydrolase
Also called: prunasin hydrolase

Comment:
* Highly specific; does not act on amygdalin, linamarin or gentiobiose. (cf. EC 3.2.1.21 beta-glucosidase).

Orthologs:
* prunasin beta-glucosidase (PH, K13032)

History:
* EC 3.2.1.118 created 1989

References:
* Kuroki G et al. L-beta-Glycosidases from Prunus serotina EHRH and Davallia trichomanoides. Z Natursforsch C: Biosci 39:232-239 (1984)
